[ribosomal protein bS18]-alanine N-acetyltransferase
Rhea reaction RHEA:43756

Enzyme classification: EC 2.3.1.266, [ribosomal protein bS18]-alanine N-acetyltransferase
Equation: N-terminal L-alanyl-[ribosomal protein bS18] + acetyl-CoA = N-terminal N(alpha)-acetyl-L-alanyl-[ribosomal protein bS18] + CoA + H(+)
Participants:
- N-terminal L-alanyl-[ribosomal protein bS18]: GENERIC:10676; reactive part N-terminal L-alanine residue (CHEBI:64718)
- acetyl-CoA [acetyl-CoA(4−)]: CHEBI:57288; formula C23H34N7O17P3S, charge -4; SMILES CC(=O)SCCNC(=O)CCNC(=O)[C@H](O)C(C)(C)COP(=O)([O-])OP(=O)([O-])OC[C@H]1O[C@@H](n2cnc3c(N)ncnc32)[C@H](O)[C@@H]1OP(=O)([O-])[O-]
- N-terminal N(alpha)-acetyl-L-alanyl-[ribosomal protein bS18]: GENERIC:10677; reactive part N-terminal N(alpha)-acetyl-L-alanine residue (CHEBI:83683)
- CoA [coenzyme A(4−)]: CHEBI:57287; formula C21H32N7O16P3S, charge -4; SMILES CC(C)(COP(=O)([O-])OP(=O)([O-])OC[C@H]1O[C@@H](n2cnc3c(N)ncnc32)[C@H](O)[C@@H]1OP(=O)([O-])[O-])[C@@H](O)C(=O)NCCC(=O)NCCS
- H(+) [hydron]: CHEBI:15378; formula H, charge 1; SMILES [H+]
Reaction SMILES (left to right): *C(=O)[C@H](C)[NH3+].CC(=O)SCCNC(=O)CCNC(=O)[C@H](O)C(C)(C)COP(=O)([O-])OP(=O)([O-])OC[C@H]1O[C@@H](N2C=NC3=C2N=CN=C3N)[C@H](O)[C@@H]1OP(=O)([O-])[O-]>>*C(=O)[C@H](C)NC(C)=O.CC(C)(COP(=O)([O-])OP(=O)([O-])OC[C@H]1O[C@@H](N2C=NC3=C2N=CN=C3N)[C@H](O)[C@@H]1OP(=O)([O-])[O-])[C@@H](O)C(=O)NCCC(=O)NCCS.[H+]
Status: approved, chemically balanced.
Gene Ontology function: GO:0008999 protein-N-terminal-alanine acetyltransferase activity
Cross-references: EcoCyc 2.3.1.128-RXN; MetaCyc 2.3.1.128-RXN; KEGG R04316
Specific form of: N-terminal L-alanyl-[protein] + acetyl-CoA = N-terminal N(alpha)-acetyl-L-alanyl-[protein] + CoA + H(+) (RHEA:50500)

Enzymes curated in Swiss-Prot (8 proteins, 8 organisms):
- Escherichia coli (strain K12): rimI, [Ribosomal protein bS18]-alanine N-acetyltransferase (P0A944; experimental; PMID:2828880)
- Salmonella typhimurium (strain LT2 / SGSC1412 / ATCC 700720): rimI, [Ribosomal protein bS18]-alanine N-acetyltransferase (Q8ZJW4; experimental; PMID:18596200)
- Bacillus subtilis (strain 168): rimI, Putative [ribosomal protein bS18]-alanine N-acetyltransferase (O05517; by similarity)
- Escherichia coli O157:H7: rimI, [Ribosomal protein bS18]-alanine N-acetyltransferase (P0A946; by sequence model)
- Escherichia coli O6:H1 (strain CFT073 / ATCC 700928 / UPEC): rimI, [Ribosomal protein bS18]-alanine N-acetyltransferase (P0A945; by sequence model)
- Haemophilus ducreyi (strain 35000HP / ATCC 700724): rimI, [Ribosomal protein bS18]-alanine N-acetyltransferase (Q7VP85; by sequence model)
- Haemophilus influenzae (strain ATCC 51907 / DSM 11121 / KW20 / Rd): rimI, [Ribosomal protein bS18]-alanine N-acetyltransferase (P44305; by sequence model)
- Shigella flexneri: rimI, [Ribosomal protein bS18]-alanine N-acetyltransferase (P0A947; by sequence model)

Literature: PMID:2828880, PMID:22649682
